Caption: Synthetic pathway for DABCO-based homopolymers and DABCO–PyH copolymers
Paper: New Generation Antibiotics Derived from DABCO-Based Cationic Polymers. Betul Zehra Temur, et al. Antibiotics (Basel). 2025 Sep;14(9). PMC12466546, F1
Pathway figure: New Generation Antibiotics Derived from DABCO-Based Cationic Polymers
